Organism: Homo sapiens
Source: DIANA-TarBase

Experimentally supported targets (80):
AHCYL2, ANAPC16, ARFGEF2, ATMIN, ATP10B, BIRC2, BIVM-ERCC5, BTBD7, CAST, CCDC91, CENPC, CHD9, CREBRF, DDX3X, DNAJA2, DNAJC10, DYRK1A, ECPAS, ENPP2, F11R, FAM76A, FBXO38, FZD6, GJD2, GLUD1,
GOLGA3, GPX3, GRK3, HIVEP1, HSPA4L, KCNJ6, KIAA1671, KLF11, LRRC42, LRRC75B, MAP2, MLXIP, MTURN, N4BP2, NBN, NECTIN3, NFKBIZ, NGRN, NPRL3, NRBP1, PALLD, PLEKHA1, PLEKHG2, PSMG2, PTHLH,
PTP4A1, RACK1, RALGAPA2, RNF213, SCAF11, SCMH1, SEMA6A, SENP6, SLAIN1, SLC67A2, SLC9A7, SMCO4, SPINK1, SS18, SYNE2, SYNRG, SYT16, TAF1D, TJP2, TMEM248, TMOD1, TPM3, UNC13A, USP42, VPS26C,
WRNIP1, ZBTB6, ZNF33A, ZNF493, ZNF561

microRNA: hsa-miR-876-5p
